# MYO6
Organism: Homo sapiens

Complexes listed under this subunit:
TOM1 x2, MYO6 x2 [PDB; PDB:6j56]
DISP septin regulator complex: LRCH3, DOCK7, MYO6 [ComplexPortal; PMID 14755292, 29467281]
LIFT actin modulation complex: GIPC1, ARHGEF12, SH3BP4, MYO6 [ComplexPortal; PMID 14755292, 29467281]